EC 1.1.1.67: mannitol 2-dehydrogenase (BRENDA) (part 2 of 3)
Reaction: D-mannitol + NAD+ = D-fructose + NADH + H+

Parmentier, S.; Beauprez, J.; Arnaut, F.; Soetaert, W.; Vandamme, E.J. Gluconobacter oxydans NAD-dependent, D-fructose reducing, polyol dehydrogenases activity: screening, medium optimisation and application for enzymatic polyol production (2005), Biotechnol. Lett., 27, 305-311.
Organisms: Gluconobacter oxydans, Gluconobacter oxydans LMG 1489
Substrates and products: D-fructose + NADH + H+ -> D-mannitol + NAD+ [Gluconobacter oxydans, Gluconobacter oxydans LMG 1489]
Cofactors: NAD+ [Gluconobacter oxydans]; NADH [Gluconobacter oxydans]
Activators (+): EDTA (13% stimulation of D-fructose reduction) [Gluconobacter oxydans]; no clear stimulatory effect of MgSO4+, MnSO4, CuSO4, ZnSO4, Na2SO4 and CaSO4 on activity [Gluconobacter oxydans]
Inhibitors (-): CuSO4 (1 mM, 28% inhibition of D-fructose reduction, 18% inhibition of D-sorbitol oxidation) [Gluconobacter oxydans]; no inhibitory effect on D-fructose reduction detected for MgSO4, CaSO4, Na2SO4, ZnSO4 and MnSO4 [Gluconobacter oxydans]
pH optimum: 6 [Gluconobacter oxydans]
Thermal stability: 30-40 °C (The enzyme is very stable at 30°C. The half life time at 40°C is 35 min for D-mannitol oxidation.) [Gluconobacter oxydans]
Names used: mannitol dehydrogenase [Gluconobacter oxydans]; polyol dehydrogenase [Gluconobacter oxydans]

Watanabe, Y.; Takechi, Y.; Nagayama, K.; Tamai, Y. Overexpression of Saccharomyces cerevisiae mannitol dehydrogenase gene (YEL070w) in glycerol synthesis-deficient S. Cerevisiae mutant (2006), Enzyme Microb. Technol., 39, 654-659.
Organisms: Saccharomyces cerevisiae
Substrates and products: D-mannitol + NAD+ <=> D-fructose + NADH + H+
Specific activity: the activity for inositol, sorbitol, galactitol, ribitol, xylitol, arabitol and erythritol is very low
pH optimum: 5.5-6 (optimal pH in den range of 5.5-6.0 for reduction of fructose); 9 (for the oxidation of mannitol)
Names used: mannitol dehydrogenase

Puttick, J.; Vieille, C.; Song, S.H.; Fodje, M.N.; Grochulski, P.; Delbaere, L.T. Crystallization, preliminary X-ray diffraction and structure analysis of Thermotoga maritima mannitol dehydrogenase (2007), Acta Crystallogr. Sect. F, 63, 350-352.
Organisms: Thermotoga maritima
Protein: gene mtdh
Crystal structure: purified recombinant His-tagged enzyme, 10 mg/ml protein in 50 mM Tris-HCl, pH 8.5, room temperature, microbatch-under-oil method, mixing of equal volumes of protein and crystallization solutions, the latter containing 30% 2-methyl-2,4-pentanediol, and 0.1 M Na HEPES, pH 7.5, X-ray diffraction structure determination and analysis at 3.3 A resolution, molecular-replacement
Cloning: gene mtdh, expression of the His-tagged enzyme in Escherichia coli strain BL21(DE3)
Purification: recombinant His-tagged enzyme from Escherichia coli strain BL21(DE3) by nickel affinity chromatography
Names used: mannitol dehydrogenase; MtDH

Baeumchen, C.; Roth, A.H.; Biedendieck, R.; Malten, M.; Follmann, M.; Sahm, H.; Bringer-Meyer, S.; Jahn, D. D-mannitol production by resting state whole cell biotransformation of D-fructose by heterologous mannitol and formate dehydrogenase gene expression in Bacillus megaterium (2007), Biotechnol. J., 2, 1408-1416.
Organisms: Leuconostoc pseudomesenteroides, Leuconostoc pseudomesenteroides ATCC 12291
Protein: P1N92_01525 (Q83VI5) (strain ATCC12291, gene mdh) [Leuconostoc pseudomesenteroides, Leuconostoc pseudomesenteroides ATCC 12291]
Natural substrates and products: D-fructose + NADH + H+ <=> D-mannitol + NAD+ (-mannitol production) [Leuconostoc pseudomesenteroides, Leuconostoc pseudomesenteroides ATCC 12291]
Substrates and products: D-fructose + NADH + H+ <=> D-mannitol + NAD+ [Leuconostoc pseudomesenteroides, Leuconostoc pseudomesenteroides ATCC 12291]
Variants: D-mannitol production by resting state whole cell biotransformation of D-fructose by heterologous mannitol dehydrogenase gene from Leuconostoc pseudomesenteroides and the formate dehydrogenase gene, gene fdh from Mycobacterium vaccae N10, expression in Bacillus megaterium, development of an in vivo system, overview [Leuconostoc pseudomesenteroides]
Cloning: gene mdh, high level expression in Bacillus megaterium requiring the adaptation of the corresponding ribosome binding site, the fdh gene is adapted to Bacillus megaterium codon usage via complete chemical gene synthesis, overview [Leuconostoc pseudomesenteroides]
Application: synthesis (the recombinant enzyme expressed in Bacillus megaterium is useful in production of D-mannitol using a resting cell biotransformation approach) [Leuconostoc pseudomesenteroides]

Bubner, P.; Klimacek, M.; Nidetzky, B. Structure-guided engineering of the coenzyme specificity of Pseudomonas fluorescens mannitol 2-dehydrogenase to enable efficient utilization of NAD(H) and NADP(H) (2008), FEBS Lett., 582, 233-237.
Organisms: Pseudomonas fluorescens
Protein: mtlD (O08355)
Natural substrates and products: D-mannitol + NAD+ <=> D-fructose + NADH + H+ (wild-type enzyme)
Substrates and products: D-mannitol + NAD(P)+ <=> D-fructose + NAD(P)H + H+
Cofactors: NAD+; NAD+ (binding structure, the carboxylate group of Asp69 forms a bifurcated hydrogen bond with the 2' and 3' hydroxyl groups of the adenosine of NAD+ and contributes to the 400fold preference of the enzyme for NAD+ as compared to NADP+, overview); NADH; NADP+ (400fold preference of the enzyme for NAD+ as compared to NADP+)
Activators (+): no activation of M2DH by bovine serum albumin
Inhibitors (-): no inhibition of M2DH by bovine serum albumin
KM: steady-state kinetic analysis, recombinant wild-type and mutant enzymes, overview
kcat: 3 s-1 for NAD(P)H (wild-type); 4.6 s-1 for NADH (mutant D69A/D69A); 12 s-1 for NAD(P)H (mutant D69A/D69A); 15 s-1 for NADH (mutant D69A); 24 s-1 for NAD(P)H (mutant D69A); 26 s-1 for NADH (wild-type)
Variants: D69A (site-directed mutagenesis, the mutant shows an altered cofactor specificity compared to the wild-type enzyme, which is switched to NADP(H), EC 1.1.1.138, NADP(H) is equally utilized as NAD(H)); D69A (utilizes NAD(H) and NADP(H) with similar catalytic efficiencies. Uses NADP(H) almost as well as wild-type enzyme uses NAD(H)); E68K (site-directed mutagenesis, the mutant shows an altered cofactor specificity compared to the wild-type enzyme, which is switched to NADP(H), EC 1.1.1.138, NADP(H) is preferred by 10fold over NAD(H)); E68K/D69A (shows about a 10fold preference for NADP(H) over NAD(H), accompanied by a small decrease in catalytic efficiency for NAD(H)-dependent reactions as compared to wild-type enzyme)
pH optimum: 8 (assay at, both reaction directions)
Temperature optimum: 25 °C (assay at, both reaction directions)
Cloning: expressed in Escherichia coli; expression of wild-type and mutant enzymes in Escherichia coli strain JM109
Purification: mutants purified to apparent homogeneity
Application: industry (redox balancing between the intracellular NADP(H) and NAD(H) based on NAD(P)(H)-dependent interconversion of mannitol and fructose by M2DH may be a useful strategy of metabolic engineering)
Names used: M2DH; mannitol 2-dehydrogenase

Song, S.H.; Ahluwalia, N.; Leduc, Y.; Delbaere, L.T.; Vieille, C. Thermotoga maritima TM0298 is a highly thermostable mannitol dehydrogenase (2008), Appl. Microbiol. Biotechnol., 81, 485-495.
Organisms: Limosilactobacillus reuteri, Thermotoga maritima, Thermotoga maritima MSB8 / DSM 3109 / ATCC 43589
Protein: Q6ECH5 [Limosilactobacillus reuteri]; TM_0298 (Q9WYD4) [Thermotoga maritima, Thermotoga maritima MSB8 / DSM 3109 / ATCC 43589]
Substrates and products: D-fructose + NADPH + H+ -> D-mannitol + NADP+ (also active on fructose with NADPH) [Thermotoga maritima, Thermotoga maritima MSB8 / DSM 3109 / ATCC 43589]; D-mannitol + NAD(P)+ <=> D-fructose + NAD(P)H + H+ [Thermotoga maritima, Thermotoga maritima MSB8 / DSM 3109 / ATCC 43589]; D-mannitol + NAD+ <=> D-fructose + NADH + H+ (100% activity) [Thermotoga maritima, Thermotoga maritima MSB8 / DSM 3109 / ATCC 43589]; D-tagatose + NAD(P)+ -> ? + NAD(P)H (29% relative activity compared to D-fructose) [Thermotoga maritima]; D-tagatose + NAD+ -> ? (29% relative activity on D-tagatose compared to 100% activity on D-fructose) [Thermotoga maritima]; D-xylulose + NAD(P)+ -> ? + NAD(P)H (18% relative activity compared to D-fructose) [Thermotoga maritima]; D-xylulose + NAD+ -> ? (18% relative activity on D-xylulose compared to 100% activity on D-fructose) [Thermotoga maritima]; L-sorbose + NAD(P)+ -> ? + NAD(P)H (5% relative activity compared to D-fructose) [Thermotoga maritima]; L-sorbose + NADH + H+ -> L-sorbitol + NAD+ (5% relative activity on L-sorbose compared to 100% activity on D-fructose) [Thermotoga maritima]; mannitol can be produced directly from glucose in a two-step enzymatic process, using a Thermotoga neapolitana xylose isomerase mutant and TmMtDH at 60°C. No activity with glucose, xylose, threonine, arabinose, acetaldehyde, 2-butanone, sorbitol, xylitol, ethanol, or 2-butanol [Thermotoga maritima, Thermotoga maritima MSB8 / DSM 3109 / ATCC 43589]; TM0298 shows no detectable activity on glucose, xylose, threonine, arabinose, acetaldehyde, 2-butanone, sorbitol, xylitol, ethanol, or 2-butanol [Thermotoga maritima, Thermotoga maritima MSB8 / DSM 3109 / ATCC 43589]
Cofactors: NAD(P)+ (its catalytic efficiency is 33times higher with NAD+ than with NADP+) [Thermotoga maritima]; NAD(P)H (MtDH has a higher Vmax with NADPH than with NADH, whereas its catalytic efficiency is 2.2times higher with NADH than with NADPH. Cofactor specificity is due to the high density of negatively charged residues (Glu193, Asp195, and Glu196) downstream of the NAD(P) interaction site, the glycine motif) [Thermotoga maritima]; NAD+ (although MtDH has a higher Vmax with NADPH than with NADH, its catalytic efficiency is 33 times higher with NAD+ than with NADP+) [Thermotoga maritima]; NADH (although MtDH has a higher Vmax with NADPH than with NADH, its catalytic efficiency is 2.2times higher with NADH than with NADPH) [Thermotoga maritima]
Metals and ions: Co2+ [Thermotoga maritima]; Mn2+ [Thermotoga maritima]; 20 mM MgCl2 or CaCl2 do not increase the activity of the EDTA-treated enzyme [Thermotoga maritima]; Zn2+ (contains 0.69 mol of Zn2+ per subunit of enzyme) [Thermotoga maritima]; Zn2+ (MtDH contains a single catalytic zinc per subunit) [Thermotoga maritima]
Inhibitors (-): EDTA (activity of MtDH pretreated with 10 mM EDTA for 20 min at 37°C decreases 96%. Adding 20 mM ZnCl2 to the EDTA-treated enzyme restores activity up to 80% of the control (enzyme not treated with EDTA). Adding 20 mM CoCl2 and 20 mM MnCl2 to the EDTA-treated enzyme restores activity up to 132% and 94% of the control, respectively. In contrast, adding 20 mM MgCl2 or CaCl2 does not increase the activity of the EDTA-treated enzyme.; activity of MtDH pretreated with 10 mM for 20 min at 37°C decreases 96%. Adding 20 mM ZnCl2 to the EDTA-treated enzyme restores activity up to 80% of the control. Adding 20 mM CoCl2 and 20 mM MnCl2 to the EDTA-treated enzyme restores activity up to 132% and 94% of the control, respectively) [Thermotoga maritima]; mannitol [Thermotoga maritima]
Ki: 99 mM for mannitol [Thermotoga maritima]
KM: 0.037 mM for NADH (at 60°C and pH 6.1) [Thermotoga maritima]; 0.037 mM for NADH (at 60°C, pH 6.1) [Thermotoga maritima]; 0.048 mM for NADH (at 80°C and pH 6.1) [Thermotoga maritima]; 0.048 mM for NADH (at 80°C, pH 6.1) [Thermotoga maritima]; 0.14 mM for NAD+ (at 80°C and pH 8.3) [Thermotoga maritima]; 0.14 mM for NAD+ (at 80°C, pH 8.3) [Thermotoga maritima]; 0.17 mM for NADPH (at 80°C and pH 6.1) [Thermotoga maritima]; 0.17 mM for NADPH (at 80°C, pH 6.1) [Thermotoga maritima]; 5.51 mM for D-mannitol (at 80°C and pH 8.3) [Thermotoga maritima]; 5.51 mM for D-mannitol (at 80°C, pH 8.3) [Thermotoga maritima]; 7.5 mM for NADP+ (at 80°C and pH 8.3) [Thermotoga maritima]; 7.5 mM for NADP+ (at 80°C, pH 8.3) [Thermotoga maritima]; 13.23 mM for D-mannitol (at 60°C and pH 6.1) [Thermotoga maritima]; 13.23 mM for D-mannitol (at 60°C, pH 6.1) [Thermotoga maritima]; 50 mM for D-fructose (at 60°C and pH 6.1) [Thermotoga maritima]; 50 mM for D-fructose (at 60°C, pH 6.1) [Thermotoga maritima]; 50.97 mM for D-fructose (at 80°C and pH 6.1) [Thermotoga maritima]; 50.97 mM for D-fructose (at 80°C, pH 6.1) [Thermotoga maritima]
Specific activity: 54 µmol/min/mg (purified enzyme at 80°C with D-fructose as the substrate and NADH as the cofactor) [Thermotoga maritima]; 54 µmol/min/mg (purified enzyme, at 80°C with fructose as the substrate and NADH as the cofactor) [Thermotoga maritima]
Subunits: dimer (gel filtration at room temperature, MtDH in solution) [Limosilactobacillus reuteri]; octamer (gel filtration at room temperature, MtDH in solution) [Limosilactobacillus reuteri]; tetramer (4 * 34000, SDS-PAGE) [Thermotoga maritima]; tetramer (gel filtration at room temperature, MtDH in solution) [Limosilactobacillus reuteri]; tetramer (gel filtration or analytical ultracentrifugation, MtDH in solution) [Thermotoga maritima]
Molecular weight: 34000 Da (4 * 34000, SDS-PAGE) [Thermotoga maritima]; 120000 Da (ultracentrifugation) [Thermotoga maritima]; 120000-143000 Da (gel filtration or analytical ultracentrifugation) [Thermotoga maritima]; 120000-134000 Da (gel filtration) [Thermotoga maritima]
pH optimum: pH 5.5-6 is the optimum for D-fructose reduction and pH 8.3-8.6 is the optimum for mannitol reduction [Thermotoga maritima]; 5.5-6 (optimally reduces L-fructose at pH values between pH 5.5 and 6.0) [Thermotoga maritima]; 8.3-8.6 (optimally oxidizes L-mannitol between pH 8.3 and 8.6) [Thermotoga maritima]
Temperature optimum: 90-100 °C (most active around 95°C) [Thermotoga maritima]; 95 °C [Thermotoga maritima]
Temperature range: 90-120 °C (MtDH retains 63% of its activity at 120°C but shows no detectable activity at 25°C) [Thermotoga maritima]; 95-120 °C (retains 63% of its activity at 120°C but shows no detectable activity at room temperature) [Thermotoga maritima]
pH stability: 8.5 (TM0298 is sensitive to proteolytic degradation in purification protocols at pH 8.5) [Thermotoga maritima]
Thermal stability: 80 °C (half-life: 57 min) [Thermotoga maritima]; 80 °C (half-lives of 57 min) [Thermotoga maritima]; 95 °C (half-life: 6 min) [Thermotoga maritima]; 95 °C (half-lives of 6 min) [Thermotoga maritima]
Cloning: expressed in Escherichia coli BL21(DE3) cells [Thermotoga maritima]; MtDH is expressed in Escherichia coli BL21(DE3) [Limosilactobacillus reuteri]; the TM0298 gene subcloned into the NdeI and XhoI sites of pET24a(+) to yield plasmid pTmMtDH, from which MtDH is expressed with a C-terminal His6-tag in Escherichia coli BL21(DE3) [Thermotoga maritima]
Purification: by heat treatment at 85°C and on Ni-NTA column [Thermotoga maritima]; Ni-NTA agarose column chromatography [Thermotoga maritima]
Names used: MtDH [Thermotoga maritima, Limosilactobacillus reuteri]; TM0298 [Thermotoga maritima]

Krahulec, S.; Armao, G.C.; Bubner, P.; Klimacek, M.; Nidetzky, B. Polyol-specific long-chain dehydrogenases/reductases of mannitol metabolism in Aspergillus fumigatus: biochemical characterization and pH studies of mannitol 2-dehydrogenase and mannitol-1-phosphate 5-dehydrogenase (2009), Chem. Biol. Interact., 178, 274-282.
Organisms: Aspergillus fumigatus
Protein: AFUA_4G14450 (Q4WQY4)
Substrates and products: D-mannitol + NAD+ <=> D-fructose + NADH + H+; D-mannitol + NADP+ <=> D-fructose + NADPH + H+ (M2DH is a much poorer enzyme when it employes NADP+ and NADPH as compared to NAD+ and NADH)
Cofactors: NAD+ (dependent on, M2DH is a much poorer enzyme when it employes NADP+ and NADPH as compared to NAD+ and NADH); NADP+ (M2DH is a much poorer enzyme when it employes NADP+ and NADPH as compared to NAD+ and NADH)
Metals and ions: does not require metals for activity
KM: 0.019 mM for NADH (at 25°C, in 100 mM Tris/HCl buffer, pH 7.1); 0.15 mM for NAD+ (at 25°C, in 100 mM glycine/NaOH buffer pH 10.0); 13 mM for D-mannitol (at 25°C, in 100 mM glycine/NaOH buffer pH 10.0); 60 mM for D-fructose (at 25°C, in 100 mM Tris/HCl buffer, pH 7.1)
Specific activity: 14 µmol/min/mg (crude extract, at 25°C, using 100 mM Tris-HCl buffer, pH 7.1); 33 µmol/min/mg (after 6.7fold purification, at 25°C, using 100 mM Tris-HCl buffer, pH 7.1)
Subunits: monomer (1 * 58000, recombinant enzyme, SDS-PAGE)
Molecular weight: 58000 Da (recombinant enzyme, SDS-PAGE)
pH range: 6-10
Cloning: expressed in Escherichia coli JM109 cells
Purification: Co2+ chelating Sepharose column chromatography and Superdex 200 gel filtration
Names used: M2DH

Haghighatian, M.; Mofid, M.R.; Nekouei, M.K.; Yaghmaei, P.; Tafreshi, A.H. Isomalt production by cloning, purifying and expressing of the MDH gene from Pseudomonas fluorescens DSM 50106 in different strains of E. coli (2008), Pak. J. Biol. Sci., 11, 2001-2006.
Organisms: Pseudomonas fluorescens
Protein: DSM 50106
Substrates and products: arabitol + NAD(P)+ -> ? + NAD(P)H; D-fructose + NAD(P)+ -> ? + NAD(P)H; isomaltulose + NAD(P)+ -> ? + NAD(P)H; among the Escherichia coli strains, BL21 (DE3) plysS exhibits the maximum expression level of MDH (11mg/L); sorbitol + NAD(P)+ -> ? + NAD(P)H
Specific activity: 63 µmol/min/mg (MDH expressed in Escherichia coli strain BL21 (DE3) plysS, with fructose as substrate)
Subunits: x * 55000, SDS-PAGE
Molecular weight: 55000 Da (x * 55000, SDS-PAGE)
Cloning: subcloned into vector pDEST110 and overexpressed in different strains of Escherichia coli (BL21 (DE3) plysS, JM109, Origami(DE3) or M15)
Purification: by Ni2+-NTA affinity chromatography
Application: industry (best strain for expression of MDH in both laboratory and industrial applications is Escherichia coli BL21 (DE3) plysS)
Names used: MDH; NADH-dependent mannitol dehydrogenase

Klimacek, M.; Nidetzky, B. The oxyanion hole of Pseudomonas fluorescens mannitol 2-dehydrogenase: a novel structural motif for electrostatic stabilization in alcohol dehydrogenase active sites (2010), Biochem. J., 425, 455-463.
Organisms: Pseudomonas fluorescens
Protein: mtlD (O08355)
Reaction and mechanism: D-mannitol + NAD+ = D-fructose + NADH + H+ (the oxyanion hole of mannitol 2-dehydrogenase drives a precatalytic conformational equilibrium at the ternary complex level in which the reactive group of the substrate is activated for chemical conversion through its precise alignment with the unprotonated side chain of Lys295 in mannitol oxidation and C=O bond polarization by the carboxamide moieties of Asn191 and Asn300 in fructose reduction. In the subsequent hydride transfer step, the two asparagine residues provide about 40 kJ/mol of electrostatic stabilization)
Substrates and products: D-fructose + NADH + H+ -> D-mannitol + NAD+; D-mannitol + NAD+ -> D-fructose + NADH + H+
KM: 0.0033 mM for NADH (mutant N191L, pH 7.1, 25°C); 0.017 mM for NADH (mutant N191A, pH 7.1, 25°C); 0.023 mM for NADH (mutant N191A/N300A, pH 7.1, 25°C); 0.055 mM for NAD+ (mutant N191L, pH 10.0, 25°C); 0.067 mM for NADH (wild-type, pH 7.1, 25°C); 0.093 mM for NAD+ (wild-type, pH 10.0, 25°C); 0.24 mM for D-fructose (wild-type, pH 7.1, 25°C); 0.31 mM for NAD+ (mutant N191A, pH 10.0, 25°C); 0.314 mM for NAD+ (mutant N191A/N300A, pH 10.0, 25°C); 0.4 mM for D-mannitol (wild-type, pH 10.0, 25°C); 0.9 mM for D-mannitol (mutant N191L, pH 10.0, 25°C); 1.1 mM for D-fructose (mutant N191L, pH 7.1, 25°C); 8.7 mM for D-mannitol (mutant N191A, pH 10.0, 25°C); 9 mM for D-fructose (mutant N191A, pH 7.1, 25°C); 20 mM for D-fructose (mutant N191A/N300A, pH 7.1, 25°C); 1187 mM for D-mannitol (mutant N191A/N300A, pH 10.0, 25°C)
kcat: 0.00045 s-1 for NADH (mutant N191A/N300A, pH 7.1, 25°C); 0.04 s-1 for NAD+ (mutant N191A/N300A, pH 10.0, 25°C); 0.55 s-1 for NAD+ (mutant N191L, pH 10.0, 25°C); 0.55 s-1 for NADH (mutant N191L, pH 7.1, 25°C); 0.56 s-1 for NADH (mutant N191A, pH 7.1, 25°C); 2.78 s-1 for NAD+ (mutant N191A, pH 10.0, 25°C); 40 s-1 for NAD+ (wild-type, pH 10.0, 25°C); 61 s-1 for NADH (wild-type, pH 7.1, 25°C)
kcat/KM: 0.000026 mM-1 s-1 for D-fructose (mutant N191A/N300A, pH 7.1, 25°C); 0.000034 mM-1 s-1 for D-mannitol (mutant N191A/N300A, pH 10.0, 25°C); 0.019 mM-1 s-1 for NADH (mutant N191A/N300A, pH 7.1, 25°C); 0.064 mM-1 s-1 for D-fructose (mutant N191A, pH 7.1, 25°C); 0.127 mM-1 s-1 for NAD+ (mutant N191A/N300A, pH 10.0, 25°C); 0.319 mM-1 s-1 for D-mannitol (mutant N191A, pH 10.0, 25°C); 0.407 mM-1 s-1 for D-fructose (mutant N191L, pH 7.1, 25°C); 0.598 mM-1 s-1 for D-mannitol (mutant N191L, pH 10.0, 25°C); 8.968 mM-1 s-1 for NAD+ (mutant N191A, pH 10.0, 25°C); 9.964 mM-1 s-1 for NAD+ (mutant N191L, pH 10.0, 25°C); 32 mM-1 s-1 for NADH (mutant N191A, pH 7.1, 25°C); 100 mM-1 s-1 for D-mannitol (wild-type, pH 10.0, 25°C); 170 mM-1 s-1 for NADH (mutant N191L, pH 7.1, 25°C); 250 mM-1 s-1 for D-fructose (wild-type, pH 7.1, 25°C); 400 mM-1 s-1 for NAD+ (wild-type, pH 10.0, 25°C); 910 mM-1 s-1 for NADH (wild-type, pH 7.1, 25°C)
Variants: N191A (the rate constants for the overall hydride transfer to and from C-2 of mannitol are selectively slowed, between 540- and 2700fold. Partial disruption of the oxyanion hole in the single-site mutant causes an upshift, by about 1.2 pH units, in the kinetic pK of the catalytic acid-base Lys295 in the enzymeNAD+-mannitol complex); N191A/N300A (the rate constants for the overall hydride transfer to and from C-2 of mannitol are selectively slowed, with additive effects in the double mutant); N191L (the rate constants for the overall hydride transfer to and from C-2 of mannitol are selectively slowed, between 540- and 2700fold. Partial disruption of the oxyanion hole in the single-site mutant causes an upshift, by about 1.2 pH units, in the kinetic pK of the catalytic acid-base Lys295 in the enzymeNAD+-mannitol complex)

Klimacek, M.; Nidetzky, B. From alcohol dehydrogenase to a "one-way" carbonyl reductase by active-site redesign: a mechanistic study of mannitol 2-dehydrogenase from Pseudomonas fluorescens (2010), J. Biol. Chem., 285, 30644-30653.
Organisms: Pseudomonas fluorescens
Protein: mtlD (O08355)
Substrates and products: D-fructose + NADH + H+ -> D-mannitol + NAD+; D-mannitol + NAD+ -> D-fructose + NADH + H+
Cofactors: NAD+; NADH
Inhibitors (-): NAD+; NADH
Ki: 0.003 mM for NAD+ (mutant N191D, pH 7.1, temperature not specified in the publication); 0.061 mM for NADH (mutant N300D, pH 6.8, temperature not specified in the publication); 0.064 mM for NADH (mutant N191D, pH 7.1, temperature not specified in the publication); 0.07 mM for NAD+ (mutant N300D, pH 6.8, temperature not specified in the publication); 0.08 mM for NAD+ (wild-type, pH 7.1, temperature not specified in the publication); 0.08 mM for NADH (wild-type, pH 7.1, temperature not specified in the publication)
KM: 0.001 mM for NAD+ (mutant N300D, pH 6.8, temperature not specified in the publication); 0.008 mM for NADH (mutant N191D, pH 7.1, temperature not specified in the publication); 0.009 mM for NADH (mutant N300D, pH 10.0, temperature not specified in the publication); 0.011 mM for NADH (mutant N191D/N300D, pH 10.0, temperature not specified in the publication); 0.016 mM for NADH (mutant N191D, pH 10.0, temperature not specified in the publication); 0.02 mM for NADH (mutant N300D, pH 6.8, temperature not specified in the publication); 0.054 mM for NAD+ (mutant N191D, pH 10.0, temperature not specified in the publication); 0.067 mM for NADH (wild-type, pH 7.1, temperature not specified in the publication); 0.074 mM for NAD+ (mutant N300D, pH 10.0, temperature not specified in the publication); 0.231 mM for NAD+ (mutant N191D, pH 7.1, temperature not specified in the publication); 0.24 mM for D-fructose (wild-type, pH 7.1, temperature not specified in the publication); 0.3 mM for D-mannitol (mutant N300D, pH 10.0, temperature not specified in the publication); 0.32 mM for D-mannitol (mutant N191D, pH 10.0, temperature not specified in the publication); 0.54 mM for D-fructose (mutant N191D, pH 10.0, temperature not specified in the publication); 0.775 mM for NAD+ (wild-type, pH 7.1, temperature not specified in the publication); 3.9 mM for D-fructose (mutant N300D, pH 10.0, temperature not specified in the publication); 6 mM for D-fructose (mutant N191D, pH 7.1, temperature not specified in the publication); 9 mM for D-mannitol (mutant N191D, pH 7.1, temperature not specified in the publication); 20 mM for D-fructose (mutant N191D/N300D, pH 10.0, temperature not specified in the publication); 21 mM for D-mannitol (wild-type, pH 7.1, temperature not specified in the publication); 22 mM for D-fructose (mutant N300D, pH 6.8, temperature not specified in the publication); 93 mM for D-mannitol (mutant N300D, pH 6.8, temperature not specified in the publication)
kcat: 0.00055 s-1 for D-mannitol (mutant N191D, pH 7.1, temperature not specified in the publication); 0.0011 s-1 for D-mannitol (mutant N191D, pH 10.0, temperature not specified in the publication); 0.0014 s-1 for D-mannitol (mutant N300D, pH 6.8, temperature not specified in the publication); 0.0015 s-1 for D-mannitol (mutant N300D, pH 10.0, temperature not specified in the publication); 0.15 s-1 for D-fructose (mutant N191D/N300D, pH 10.0, temperature not specified in the publication); 0.8 s-1 for D-fructose (mutant N300D, pH 10.0, temperature not specified in the publication); 0.9 s-1 for D-fructose (mutant N300D, pH 6.8, temperature not specified in the publication); 2.7 s-1 for D-fructose (mutant N191D, pH 7.1, temperature not specified in the publication); 8.2 s-1 for D-fructose (mutant N191D, pH 10.0, temperature not specified in the publication); 15.9 s-1 for D-mannitol (wild-type, pH 7.1, temperature not specified in the publication); 61 s-1 for D-fructose (wild-type, pH 7.1, temperature not specified in the publication)
kcat/KM: 0.000015 mM-1 s-1 for D-mannitol (mutant N300D, pH 6.8, temperature not specified in the publication); 0.000061 mM-1 s-1 for D-mannitol (mutant N191D, pH 7.1, temperature not specified in the publication); 0.0024 mM-1 s-1 for NAD+ (mutant N191D, pH 7.1, temperature not specified in the publication); 0.0034 mM-1 s-1 for D-mannitol (mutant N191D, pH 10.0, temperature not specified in the publication); 0.0049 mM-1 s-1 for D-mannitol (mutant N300D, pH 10.0, temperature not specified in the publication); 0.0074 mM-1 s-1 for D-fructose (mutant N191D/N300D, pH 10.0, temperature not specified in the publication); 0.02 mM-1 s-1 for NAD+ (mutant N191D, pH 10.0, temperature not specified in the publication); 0.02 mM-1 s-1 for NAD+ (mutant N300D, pH 10.0, temperature not specified in the publication); 0.041 mM-1 s-1 for D-fructose (mutant N300D, pH 6.8, temperature not specified in the publication); 0.205 mM-1 s-1 for D-fructose (mutant N300D, pH 10.0, temperature not specified in the publication); 0.45 mM-1 s-1 for D-fructose (mutant N191D, pH 7.1, temperature not specified in the publication); 0.757 mM-1 s-1 for D-mannitol (wild-type, pH 7.1, temperature not specified in the publication); 1.4 mM-1 s-1 for NAD+ (mutant N300D, pH 6.8, temperature not specified in the publication); 15 mM-1 s-1 for D-fructose (mutant N191D, pH 10.0, temperature not specified in the publication); 15 mM-1 s-1 for NADH (mutant N191D/N300D, pH 10.0, temperature not specified in the publication); 20 mM-1 s-1 for NAD+ (wild-type, pH 7.1, temperature not specified in the publication); 45 mM-1 s-1 for NADH (mutant N300D, pH 6.8, temperature not specified in the publication); 89 mM-1 s-1 for NADH (mutant N300D, pH 10.0, temperature not specified in the publication); 250 mM-1 s-1 for D-fructose (wild-type, pH 7.1, temperature not specified in the publication); 340 mM-1 s-1 for NADH (mutant N191D, pH 7.1, temperature not specified in the publication); 510 mM-1 s-1 for NADH (mutant N191D, pH 10.0, temperature not specified in the publication); 910 mM-1 s-1 for NADH (wild-type, pH 7.1, temperature not specified in the publication)
Variants: N191D (the internal equilibrium of enzyme-NADH-fructose and enzyme-NAD+-mannitol is altered 10000- to 100000fold from being balanced in the wild-type enzyme to favoring enzyme-NAD+-mannitol in the single site mutants, N191D and N300D. N191D and N300D appear to lose fructose binding affinity due to deprotonation of the respective Asp above apparent pK values of 5.3 0.1 and 6.3 0.2, respectively); N191D/N300D (mutant behaves as a slow fructose reductase at pH 5.2, lacking measurable activity for mannitol oxidation in the pH range 6.8-10); N300D (the internal equilibrium of enzyme-NADH-fructose and enzyme-NAD+-mannitol is altered 10000- to 100000fold from being balanced in the wild-type enzyme to favoring enzyme-NAD+-mannitol in the single site mutants, N191D and N300D. N191D and N300D appear to lose fructose binding affinity due to deprotonation of the respective Asp above apparent pK values of 5.3 0.1 and 6.3 0.2, respectively)
Subunits: x * 55000, SDS-PAGE
Molecular weight: 55000 Da (x * 55000, SDS-PAGE)
Cloning: expression in Escherichia coli

Krahulec, S.; Armao, G.C.; Klimacek, M.; Nidetzky, B. Enzymes of mannitol metabolism in the human pathogenic fungus Aspergillus fumigatus--kinetic properties of mannitol-1-phosphate 5-dehydrogenase and mannitol 2-dehydrogenase, and their physiological implications (2011), FEBS J., 278, 1264-1276.
Organisms: Aspergillus fumigatus
Protein: AFUA_4G14450 (Q4WQY4)
Reaction and mechanism: D-mannitol + NAD+ = D-fructose + NADH + H+ (binding of substrate and NAD(H) is random for both D-mannitol oxidation and D-fructose reduction. Hydride transfer is rate-determining for D-fructose reduction. Product release steps control the maximum rates in the other direction of the enzymatic reaction)
Natural substrates and products: D-fructose + NADH + H+ <=> D-mannitol + NAD+; D-mannitol + NAD+ <=> D-fructose + NADH + H+ (free energy profiles for the enzymatic reaction suggest that enzyme primarily acts in D-mannitol oxidation)
Substrates and products: D-arabinitol + NAD+ <=> D-xylulose + NADH + H+; D-xylulose + NADH + H+ -> D-arabinitol + NAD+; L-sorbitol + NAD+ <=> L-sorbose + NADH + H+; L-sorbose + NADH + H+ <=> L-sorbitol + NAD+; a D-arabo configuration is required for a polyol substrate to become reactive. The C2 (R) configuration as in mannitol is preferred over the C2 (S) configuration as in D-sorbitol
Cofactors: only trace activity for utilization of NADP+; NAD+; NADH
Inhibitors (-): ADP; AMP
Ki: 2.9 mM for AMP (pH 7.1, 25°C, reduction of fructose); 4.8 mM for AMP (pH 7.1, 25°C, oxidation of mannitol); 5.6 mM for ADP (pH 7.1, 25°C, reduction of fructose); 5.7 mM for ADP (pH 7.1, 25°C, oxidation of mannitol)
KM: 0.015 mM for NADH (pH 7.1, 25°C); 0.11 mM for NAD+ (pH 7.1, 25°C); 0.6 mM for D-fructose (pH 7.1, 25°C); 1.7 mM for D-xylulose (pH 7.1, 25°C); 13 mM for D-mannitol (pH 10.0, 25°C); 163 mM for D-arabinitol (pH 10.0, 25°C); 680 mM for L-sorbitol (pH 10.0, 25°C)
kcat: 60 s-1 for L-sorbitol (pH 10.0, 25°C); 64 s-1 for D-xylulose (pH 7.1, 25°C); 86 s-1 for D-fructose (pH 7.1, 25°C); 162 s-1 for D-arabinitol (pH 10.0, 25°C); 212 s-1 for D-mannitol (pH 10.0, 25°C)
kcat/KM: 0.088 mM-1 s-1 for L-sorbitol (pH 10.0, 25°C); 0.99 mM-1 s-1 for D-arabinitol (pH 10.0, 25°C); 1.1 mM-1 s-1 for L-sorbose (pH 7.1, 25°C); 17 mM-1 s-1 for D-mannitol (pH 10.0, 25°C); 39 mM-1 s-1 for D-xylulose (pH 7.1, 25°C); 140 mM-1 s-1 for D-fructose (pH 7.1, 25°C)
Thermal stability: 25 °C (half-life 3.6 h); 30 °C (half-life 0.42 h)
Names used: M2DH

Klimacek, M.; Brunsteiner, M.; Nidetzky, B. Dynamic mechanism of proton transfer in mannitol 2-dehydrogenase from Pseudomonas fluorescens: mobile GLU292 controls proton relay through a water channel that connects the active site with bulk solvent (2012), J. Biol. Chem., 287, 6655-6667.
Organisms: Pseudomonas fluorescens
Protein: mtlD (O08355)
Substrates and products: D-fructose + NADH + H+ <=> D-mannitol + NAD+; D-mannitol + NAD+ <=> D-fructose + NADH + H+
Variants: E292A (mutation partially disrupts the catalytic cycle. Role for residue Glu292 as a gate in a water chain mechanism of proton translocation. Removal of gatekeeper control in the E292A mutant results in a selective, up to 120fold slowing down of microscopicsteps immediately preceding catalytic oxidation of mannitol, consistent with the notion that formation of the productive enzyme-NAD-mannitol complex is promoted by a corresponding position change of Glu292)
Names used: MtlD